# MPS III C
Organism: Homo sapiens
Source: DisGeNet, disease

Members (4):
- GNS, HGSNAT, NAGLU, SGSH